Pathway figure: NPR2 and cGMP signaling pathway enriched in patients with OSA of the discovery cohort
Paper: Whole Genome DNA Methylation Analysis of Obstructive Sleep Apnea: IL1R2, NPR2, AR, SP140 Methylation and Clinical Phenotype. Yung-Che Chen, et al. Sleep. 2016 Apr 1;39(4):743-755. PMC4791608, F2

Caption: NPR2 and cGMP signaling pathway enriched in patients with OSA of the discovery cohort. In comparison between patients with OSA and healthy subjects, the significantly hypomethylated genes were highlighted with a blue-colored barometric bar. The changes represent the differences between the median M values of healthy patients and those with OSA. For example, the median M value for healthy patients and those with OSA is 1.27 and 0.37, respectively, for NPR2. Therefore, there is a lower methylation level (−0.9) in patients with OSA, which was shown as a blue bar alongside the NPR2 gene.
